Pathways regulating proliferation, survival, and cell death in BL.Notes: BL is associated with chromosomal translocations that deregulate expression of the proto-oncogene c-MYC
Developments in Burkitt’s lymphoma: novel cooperations in oncogenic MYC signaling. Lindsay C Spender, et al. Cancer Manag Res. 2014;6:27-38. PMC3890408, F1

Pathways regulating proliferation, survival, and cell death in BL.Notes: BL is associated with chromosomal translocations that deregulate expression of the proto-oncogene c-MYC. Specifically, c-MYC increases cell size and cell proliferation in part through transcriptional induction of numerous genes including cyclin D, cyclin-dependent kinases, and E2F, which release cells from the G1/S cell cycle checkpoint regulated by RB/e2F. The capacity to regulate a vast array of cellular genes and drive cell proliferation is tempered by the induction of oncogene-induced apoptosis and senescence mediated by the ARF/p53 tumor suppressor pathway and “intrinsic” apoptosis. Intrinsic, or mitochondrial, apoptosis is regulated by pro-apoptotic BH3-only members of the BCL-2 family (for example, BIM and PUMA). These proteins activate the mitochondrial membrane proteins BAX and BAK to induce the release of cytochrome c from mitochondria into the cytoplasm and activation of the caspase cascade. At each point the effect of c-MYC can be regulated by cross-talk with other signaling pathways including the pro-proliferative, prosurvival PI3K/AKT pathway. The net outcome of cell cycle arrest and apoptosis versus proliferation and survival of B-cells carrying translocated c-MYC determines disease progression and lymphomagenesis.Abbreviations: PI3K, phosphoinositide 3-kinase; CDK4, cyclin-dependent kinase 4; HDM2, human double minute 2 homolog; PUMA, p53-upregulated modulator of apoptosis; BL, Burkitt’s lymphoma; RB, retinoblastoma; BH3, Bcl-2 homology 3; BCL-2, B-cell lymphoma 2.
